Feist2007_EcMetabol_flux2 (BioModels MODEL3023641273): Pentose Phosphate Pathway
Organism: Escherichia coli
10 reactions and 13 genes.

reaction | equation | compartment | EC | gene rule | PMID
G6PDH2r: glucose 6 phosphate dehydrogenase | D Glucose 6 phosphate + Nicotinamide adenine dinucleotide phosphate <-> 6 phospho D glucono 1 5 lactone + H + Nicotinamide adenine dinucleotide phosphate reduced | cytosol | 1.1.1.49 | zwf | -
PGL: 6 phosphogluconolactonase | 6 phospho D glucono 1 5 lactone + H2O -> 6 Phospho D gluconate + H | cytosol | 3.1.1.31 | pgl | -
EDD: 6 phosphogluconate dehydratase | 6 Phospho D gluconate -> 2 Dehydro 3 deoxy D gluconate 6 phosphate + H2O | cytosol | 4.2.1.12 | edd | -
EDA: 2 dehydro 3 deoxy phosphogluconate aldolase | 2 Dehydro 3 deoxy D gluconate 6 phosphate -> Glyceraldehyde 3 phosphate + Pyruvate | cytosol | 4.1.2.14 | eda | -
TALA: transaldolase | Glyceraldehyde 3 phosphate + Sedoheptulose 7 phosphate <-> D Erythrose 4 phosphate + D Fructose 6 phosphate | cytosol | 2.2.1.2 | talA or talB | -
TKT2: transketolase | D Erythrose 4 phosphate + D Xylulose 5 phosphate <-> D Fructose 6 phosphate + Glyceraldehyde 3 phosphate | cytosol | 2.2.1.1 | tktA or tktB | -
TKT1: transketolase | alpha D Ribose 5 phosphate + D Xylulose 5 phosphate <-> Glyceraldehyde 3 phosphate + Sedoheptulose 7 phosphate | cytosol | 2.2.1.1 | tktA or tktB | -
GND: phosphogluconate dehydrogenase | 6 Phospho D gluconate + Nicotinamide adenine dinucleotide phosphate -> CO2 + Nicotinamide adenine dinucleotide phosphate reduced + D Ribulose 5 phosphate | cytosol | 1.1.1.44 | gnd | -
RPE: ribulose 5 phosphate 3 epimerase | D Ribulose 5 phosphate <-> D Xylulose 5 phosphate | cytosol | 5.1.3.1 | rpe or sgcE | -
RPI: ribose 5 phosphate isomerase | alpha D Ribose 5 phosphate <-> D Ribulose 5 phosphate | cytosol | 5.3.1.6 | rpiA or rpiB | -

Genes: eda, edd, zwf, gnd, pgl, rpe, sgcE, rpiA, rpiB, talA, talB, tktA, tktB